Automatic matches of the figure's words to Homo sapiens gene names (unchecked): NOS3, SMO, IRAK1, IRAK4, TEC, MTOR, CD33, CDK9, BCL2, IDH1, EZH2, BCOR, TP53, DNMT3A, XPO1, IL1RAP, FLT3, KIT, JAK2, CXCR4
Automatic matches of the figure's words to Mus musculus gene names (unchecked): Smo, Irak1, Irak4, Tec, ras, Mtor, Cd33, Cdk9, Bcl2, Idh1, Ezh2, Bcor, Dnmt3a, Xpo1, Il1rap, Flt3, Kit, Jak2, Cxcr4

Caption: Targeted therapies available and in development in Acute Myeloid Leukemia (AML). Many tyrosine kinases inhibitors are either currently available or in development. These include: Fms-Like Tyrosine Kinase 3 (FLT3) inhibitors (such as sorafenib, quizartinib, gilteritinib, crenolanib), pan-kinase inhibitors (including midostaurin), FLT3 and KIT inhibitors (including pacritinib), Janus Kinase-2 (JAK2) and interleukine-1 Receptor (IL-1R) Associated Kinases 1/4 (IRAK1/4) inhibitors, the IRAK4 inhibitor Ca-4948, the JAK2 inhibitor ruxolitinib, NRAS, KRAS and MAP Kinases (MAPK) inhibitors (such as vemurafenib, pazopanib, tivozanib), mTOR inhibitors (everolimus and dactolisib), TEC kinases inhibitors (including ibrutinib), and vascular and endothelial growth factor receptor (VEGFR) inhibitor cediranib. Several targeted-drugs are available, or in development, for transcription factors: ivosidenib, an Isocitrate Deshydrogenase-1 (IDH1) inhibitor, enasidenib, an IDH2 inhibitor, azacytidine, decitabine, guadecitabine as hypomethylated agents, the histone deacetylase vorinostat and panobinostat, DS-3201b, a zeste 2 polycomb repressive complex 2 subunit (EZH2) inhibitor, pinometostat, a DOT1-like histone lysine methyltransferase (DOT1L) inhibitor, crizotinib, the Bcl6 Corepressor (BCOR) inhibitor, OTX015, a cyclin-dependent kinase 9/bromodomain and extraterminal (CDK9/BET) inhibitor, and elesclomol, a TP53 inhibitor. Selinexor inhibits the XPO1 exporter, which inhibits leukemic activity of mutated NPM1 proteins. Glasdegib inhibits smoothened multi-transmembrane (SMO), a member of the Hedgehog pathway. Tagraxofusp inhibits CD123, whereas IMGN632 transports chemotherapy through CD123 internalization, as does gemtuzumab ozogamicin and SGN-CD33A through CD33. Venetoclax inhibits the BCL2 anti-apoptotic protein. Several microenvironment targeted drug are in development: etomoxir inhibits fatty acid oxidation metabolism, tigecycline inhibits mitochondrial heterocellular transfer, thus inhibiting drug resistance exchange, ulocuplumab inhibits CXCR4/CXCL12 interaction from inducing leukemia myeloid cell migration, mirabegron, an agonist for sympathetic neuropathy β3-adrenergic receptor (β3-AR), and cavtratin, the NO synthase inhibitor.
Paper: Acute Myeloid Leukemia: From Biology to Clinical Practices Through Development and Pre-Clinical Therapeutics. Xavier Roussel, et al. Front Oncol. 2020;10:599933. PMC7757414, F1
Pathway figure: Targeted therapies available and in development in Acute Myeloid Leukemia (AML)
